Curated chemical-gene interactions, Comparative Toxicogenomics Database (part 10 of 11)
Organism: Homo sapiens

- the compound results in increased L-aspartate:2-oxoglutarate aminotransferase activity, in Hep G2 Cells, Extracellular Fluid (PMID 35158046)
- the compound results in increased L-aspartate:2-oxoglutarate aminotransferase activity, in Liver, Cell Line, Tumor, Extracellular Fluid (PMID 35158046)
- Gallic Acid inhibits the reaction [the compound results in increased L-aspartate:2-oxoglutarate aminotransferase activity], in Hepatocytes, Cell Line, Transformed, Extracellular Space (PMID 30853489)
- [LRP6 protein mutant form results in decreased susceptibility to the compound] which affects L-aspartate:2-oxoglutarate aminotransferase activity, in Blood (PMID 30976847)
- [LRP6 protein mutant form results in decreased susceptibility to the compound] which affects L-aspartate:2-oxoglutarate aminotransferase activity, in Mitochondria (PMID 30976847)
- NFATC4 protein affects the reaction [the compound results in increased L-aspartate:2-oxoglutarate aminotransferase activity], in Hepatocytes, Cell Line, Transformed, Extracellular Fluid (PMID 34192554)
- NFE2L2 protein affects the reaction [Gallic Acid inhibits the reaction [the compound results in increased L-aspartate:2-oxoglutarate aminotransferase activity]], in Hepatocytes, Cell Line, Transformed, Extracellular Space (PMID 30853489)
- NFE2L2 protein inhibits the reaction [the compound results in increased L-aspartate:2-oxoglutarate aminotransferase activity], in Hepatocytes, Cell Line, Transformed, Extracellular Space (PMID 30853489)
- NR1H4 protein promotes the reaction [artenimol inhibits the reaction [the compound results in increased L-aspartate:2-oxoglutarate aminotransferase activity]], in Hepatocytes, Cell Line (PMID 27939985)
- Silybin inhibits the reaction [the compound results in increased L-aspartate:2-oxoglutarate aminotransferase activity], in Hep G2 Cells, Extracellular Fluid (PMID 35158046)
- Silybin inhibits the reaction [the compound results in increased L-aspartate:2-oxoglutarate aminotransferase activity], in Liver, Cell Line, Tumor, Extracellular Fluid (PMID 35158046)
- [WNT3A protein co-treated with the compound] results in increased L-aspartate:2-oxoglutarate aminotransferase activity, in Hepatocytes, Cell Line (PMID 30976847)
- 6-chloro-2,3,4,9-tetrahydro-1H-carbazole-1-carboxamide inhibits the reaction [salvianolic acid B inhibits the reaction [the compound results in increased lipid biosynthetic process]], in Hep G2 Cells (PMID 27989594)
- [artenimol co-treated with obeticholic acid] inhibits the reaction [the compound results in increased lipid biosynthetic process], in Hepatocytes, Cell Line (PMID 27939985)
- artenimol inhibits the reaction [the compound results in increased lipid biosynthetic process], in Hepatocytes, Cell Line (PMID 27939985)
- artenimol promotes the reaction [NR1H4 protein inhibits the reaction [the compound results in increased lipid biosynthetic process]], in Hepatocytes, Cell Line (PMID 27939985)
- the compound affects the reaction [DKK1 protein affects lipid biosynthetic process], in Hepatocytes, Cell Line (PMID 30976847)
- the compound results in increased lipid biosynthetic process, in Hepatocytes, Cell Line (PMID 27939985, 30976847)
- the compound results in increased lipid biosynthetic process, in Hep G2 Cells (PMID 27989594)
- NR1H4 protein inhibits the reaction [the compound results in increased lipid biosynthetic process], in Hepatocytes, Cell Line (PMID 27939985)
- NR1H4 protein promotes the reaction [artenimol inhibits the reaction [the compound results in increased lipid biosynthetic process]], in Hepatocytes, Cell Line (PMID 27939985)
- obeticholic acid inhibits the reaction [the compound results in increased lipid biosynthetic process], in Hepatocytes, Cell Line (PMID 27939985)
- salvianolic acid B inhibits the reaction [the compound results in increased lipid biosynthetic process], in Hep G2 Cells (PMID 27989594)
- [WNT3A protein co-treated with the compound] results in increased lipid biosynthetic process, in Hepatocytes, Cell Line (PMID 30976847)
- 2-(2-amino-3-methoxyphenyl)-4H-1-benzopyran-4-one inhibits the reaction [Quercetin inhibits the reaction [the compound results in increased lipid catabolic process]], in Hepatocytes, Cells, Cultured (PMID 17433488)
- Arbutin inhibits the reaction [[the compound affects lipid catabolic process] which results in increased abundance of Thiobarbituric Acid Reactive Substances], in Hep G2 Cells (PMID 34346143)
- [CYP2E1 protein affects the susceptibility to the compound] which affects lipid catabolic process, in Hep G2 Cells (PMID 33017621)
- [[CYP2E1 protein affects the susceptibility to the compound] which affects lipid catabolic process] which affects the oxidation of C11-BODIPY(581-591), in Hep G2 Cells (PMID 33017621)
- erastin affects the reaction [FXN protein affects the reaction [[[CYP2E1 protein affects the susceptibility to the compound] which affects lipid catabolic process] which affects the oxidation of C11-BODIPY(581-591)]], in Hep G2 Cells (PMID 33017621)
- the compound affects lipid catabolic process, in Hepatocytes, Cell Line, Transformed (PMID 34474091)
- the compound affects lipid catabolic process, in Hep G2 Cells (PMID 34346143, 35158046)
- the compound affects lipid catabolic process, in Liver, Cell Line, Tumor (PMID 35158046)
- [the compound affects lipid catabolic process] which results in increased abundance of Malondialdehyde, in Hepatocytes, Cell Line, Transformed (PMID 34474091)
- [the compound affects lipid catabolic process] which results in increased abundance of Malondialdehyde, in Hep G2 Cells (PMID 35158046)
- [the compound affects lipid catabolic process] which results in increased abundance of Malondialdehyde, in Liver, Cell Line, Tumor (PMID 35158046)
- [the compound affects lipid catabolic process] which results in increased abundance of Thiobarbituric Acid Reactive Substances, in Hep G2 Cells (PMID 34346143)
- the compound inhibits the reaction [[cupric chloride co-treated with di(2-picolyl)amine-3(bromoacetyl)coumarin] results in increased lipid catabolic process], in Lymphocytes (PMID 29803612)
- the compound results in increased lipid catabolic process, in Hepatocytes, Cells, Cultured (PMID 17433488, 19325051)
- the compound results in increased lipid catabolic process, in Stomach, Cell Line, Transformed (PMID 28456544)
- ferrous sulfate promotes the reaction [the compound results in increased lipid catabolic process], in Hepatocytes, Cells, Cultured (PMID 19325051)
- FXN protein affects the reaction [[[CYP2E1 protein affects the susceptibility to the compound] which affects lipid catabolic process] which affects the oxidation of C11-BODIPY(581-591)], in Hep G2 Cells (PMID 33017621)
- gamma-Aminobutyric Acid inhibits the reaction [the compound results in increased lipid catabolic process], in Stomach, Cell Line, Transformed (PMID 28456544)
- pterostilbene inhibits the reaction [[the compound affects lipid catabolic process] which results in increased abundance of Malondialdehyde], in Hepatocytes, Cell Line, Transformed (PMID 34474091)
- Quercetin affects the reaction [ferrous sulfate promotes the reaction [the compound results in increased lipid catabolic process]], in Hepatocytes, Cells, Cultured (PMID 19325051)
- Quercetin inhibits the reaction [the compound results in increased lipid catabolic process], in Hepatocytes, Cells, Cultured (PMID 17433488, 19325051)
- RIPK3 protein inhibits the reaction [pterostilbene inhibits the reaction [[the compound affects lipid catabolic process] which results in increased abundance of Malondialdehyde]], in Hepatocytes, Cell Line, Transformed (PMID 34474091)
- [SB 203580 co-treated with 2-(2-amino-3-methoxyphenyl)-4H-1-benzopyran-4-one] inhibits the reaction [Quercetin inhibits the reaction [the compound results in increased lipid catabolic process]], in Hepatocytes, Cells, Cultured (PMID 17433488)
- SB 203580 inhibits the reaction [Quercetin inhibits the reaction [the compound results in increased lipid catabolic process]], in Hepatocytes, Cells, Cultured (PMID 17433488)
- Silybin inhibits the reaction [[the compound affects lipid catabolic process] which results in increased abundance of Malondialdehyde], in Hep G2 Cells (PMID 35158046)
- Silybin inhibits the reaction [[the compound affects lipid catabolic process] which results in increased abundance of Malondialdehyde], in Liver, Cell Line, Tumor (PMID 35158046)
- Silymarin inhibits the reaction [[the compound affects lipid catabolic process] which results in increased abundance of Thiobarbituric Acid Reactive Substances], in Hep G2 Cells (PMID 34346143)
- tricarbonyldichlororuthenium (II) dimer inhibits the reaction [the compound results in increased lipid catabolic process], in Hepatocytes, Cells, Cultured (PMID 19325051)
- zinc protoporphyrin promotes the reaction [the compound results in increased lipid catabolic process], in Hepatocytes, Cells, Cultured (PMID 17433488)
- 5,7-dihydroxy-6-methoxy-2-phenylchromen-4-one inhibits the reaction [the compound results in increased lipid droplet formation], in Hepatocytes, Cell Line (PMID 29476730)
- the compound results in increased lipid droplet formation, in Hepatocytes, Cell Line (PMID 29476730, 29940154)
- the compound results in increased lipid droplet formation, in Hepatocytes, Cell Line, Transformed (PMID 34474091)
- HIF1A protein affects the reaction [5,7-dihydroxy-6-methoxy-2-phenylchromen-4-one inhibits the reaction [the compound results in increased lipid droplet formation]], in Hepatocytes, Cell Line (PMID 29476730)
- pterostilbene inhibits the reaction [the compound results in increased lipid droplet formation], in Hepatocytes, Cell Line, Transformed (PMID 34474091)
- RIPK3 protein inhibits the reaction [pterostilbene inhibits the reaction [the compound results in increased lipid droplet formation]], in Hepatocytes, Cell Line, Transformed (PMID 34474091)
- 2-phenylacetylenesulfonamide inhibits the reaction [solanesol inhibits the reaction [the compound results in increased lipid oxidation]], in Hepatocytes, Cell Line (PMID 25645596)
- the compound results in increased lipid oxidation, in Hepatocytes, Cell Line (PMID 25645596, 35595033)
- the compound results in increased lipid oxidation, in Hep G2 Cells (PMID 35595033)
- the compound results in increased lipid oxidation, in Stomach, Epithelial Cells, Cell Line (PMID 38341112)
- [the compound results in increased lipid oxidation] which results in increased abundance of Malondialdehyde, in Hep G2 Cells (PMID 35595033)
- [the compound results in increased lipid oxidation] which results in increased abundance of Malondialdehyde, in Hepatocytes, Cell Line (PMID 35595033)
- [the compound results in increased lipid oxidation] which results in increased abundance of Malondialdehyde, in Stomach, Epithelial Cells, Cell Line (PMID 38341112)
- Omeprazole inhibits the reaction [[the compound results in increased lipid oxidation] which results in increased abundance of Malondialdehyde], in Stomach, Epithelial Cells, Cell Line (PMID 38341112)
- Silybin inhibits the reaction [the compound results in increased lipid oxidation], in Hep G2 Cells (PMID 35595033)
- Silybin inhibits the reaction [the compound results in increased lipid oxidation], in Hepatocytes, Cell Line (PMID 35595033)
- Silybin inhibits the reaction [[the compound results in increased lipid oxidation] which results in increased abundance of Malondialdehyde], in Hep G2 Cells (PMID 35595033)
- Silybin inhibits the reaction [[the compound results in increased lipid oxidation] which results in increased abundance of Malondialdehyde], in Hepatocytes, Cell Line (PMID 35595033)
- solanesol inhibits the reaction [the compound results in increased lipid oxidation], in Hepatocytes, Cell Line (PMID 25645596)
- tin protoporphyrin IX inhibits the reaction [solanesol inhibits the reaction [the compound results in increased lipid oxidation]], in Hepatocytes, Cell Line (PMID 25645596)
- [the compound co-treated with triphenyl phosphate] results in increased micronucleus organization, in Hep G2 Cells (PMID 36372259)
- the compound promotes the reaction [2-amino-1-methyl-6-phenylimidazo(4,5-b)pyridine results in increased micronucleus organization], in MCF-7 Cells (PMID 29362861)
- the compound affects mitochondrial calcium ion homeostasis, in Hep G2 Cells, Mitochondria (PMID 35158046)
- the compound affects mitochondrial calcium ion homeostasis, in Liver, Cell Line, Tumor (PMID 35158046)
- [the compound affects mitochondrial calcium ion homeostasis] which results in increased abundance of Calcium, in Hep G2 Cells, Mitochondria (PMID 35158046)
- [the compound affects mitochondrial calcium ion homeostasis] which results in increased abundance of Calcium, in Liver, Cell Line, Tumor (PMID 35158046)
- Silybin inhibits the reaction [[the compound affects mitochondrial calcium ion homeostasis] which results in increased abundance of Calcium], in Hep G2 Cells, Mitochondria (PMID 35158046)
- Silybin inhibits the reaction [[the compound affects mitochondrial calcium ion homeostasis] which results in increased abundance of Calcium], in Liver, Cell Line, Tumor (PMID 35158046)
- [the compound co-treated with Lead] results in increased mitochondrial depolarization, in Neurons (PMID 37142061)
- the compound results in increased mitochondrial depolarization, in Neurons (PMID 37142061)
- N-(1,3-benzodioxol-5-ylmethyl)-2,6-dichlorobenzamide inhibits the reaction [the compound results in increased mitochondrial depolarization], in Neurons (PMID 37142061)
- N-(1,3-benzodioxol-5-ylmethyl)-2,6-dichlorobenzamide inhibits the reaction [[Lead co-treated with the compound] results in increased mitochondrial depolarization], in Neurons (PMID 37142061)
- the compound affects mitochondrial fission, in Hep G2 Cells, Mitochondria (PMID 35158046)
- the compound affects mitochondrial fission, in Liver, Cell Line, Tumor, Mitochondria (PMID 35158046)
- Silybin inhibits the reaction [the compound affects mitochondrial fission], in Hep G2 Cells, Mitochondria (PMID 35158046)
- Silybin inhibits the reaction [the compound affects mitochondrial fission], in Liver, Cell Line, Tumor, Mitochondria (PMID 35158046)
- [the compound co-treated with Lead] results in decreased mitochondrial membrane organization, in Neurons (PMID 37142061)
- the compound results in decreased mitochondrial membrane organization, in Neurons (PMID 37142061)
- the compound results in increased mitochondrion, in Liver, Cell Line, Tumor, Mitochondria (PMID 35158046)
- Silybin inhibits the reaction [the compound results in increased mitochondrion], in Hep G2 Cells, Mitochondria (PMID 35158046)
- Silybin inhibits the reaction [the compound results in increased mitochondrion], in Liver, Cell Line, Tumor, Mitochondria (PMID 35158046)
- the compound results in increased necroptotic process, in Hepatocytes, Cell Line, Transformed (PMID 34474091)
- pterostilbene inhibits the reaction [the compound results in increased necroptotic process], in Hepatocytes, Cell Line, Transformed (PMID 34474091)
- RIPK3 protein inhibits the reaction [pterostilbene inhibits the reaction [the compound results in increased necroptotic process]], in Hepatocytes, Cell Line, Transformed (PMID 34474091)
- the compound results in increased negative regulation of autophagosome maturation, in Hepatocytes, Cell Line (PMID 34405320)
- pterostilbene inhibits the reaction [the compound results in increased negative regulation of autophagosome maturation], in Hepatocytes, Cell Line (PMID 34405320)
- SESN2 protein promotes the reaction [pterostilbene inhibits the reaction [the compound results in increased negative regulation of autophagosome maturation]], in Hepatocytes, Cell Line (PMID 34405320)
- ADIPOQ protein inhibits the reaction [the compound results in increased negative regulation of cAMP-dependent protein kinase activity], in Hep G2 Cells (PMID 24582693)
- Colforsin inhibits the reaction [the compound results in increased negative regulation of cAMP-dependent protein kinase activity], in Trophoblasts, Cell Line, Transformed (PMID 29802914)
- the compound results in increased negative regulation of cAMP-dependent protein kinase activity, in Hep G2 Cells (PMID 24582693)
- the compound results in increased negative regulation of cAMP-dependent protein kinase activity, in Trophoblasts, Cell Line, Transformed (PMID 29802914)
- AG 1879 inhibits the reaction [the compound results in increased negative regulation of cell-cell adhesion], in Fibroblasts, Cell Line (PMID 29109170)
- ANK3 protein promotes the reaction [the compound results in increased negative regulation of cell-cell adhesion], in Fibroblasts, Cell Line (PMID 29109170)
- the compound results in increased negative regulation of cell-cell adhesion, in Fibroblasts, Cell Line (PMID 29109170)
- [FYN protein results in increased phosphorylation of L1CAM protein] promotes the reaction [the compound results in increased negative regulation of cell-cell adhesion], in Fibroblasts, Cell Line (PMID 29109170)
- [L1CAM protein modified form binds to ACTB protein] promotes the reaction [the compound results in increased negative regulation of cell-cell adhesion], in Fibroblasts, Cell Line (PMID 29109170)
- [L1CAM protein modified form binds to ANK3 protein] promotes the reaction [the compound results in increased negative regulation of cell-cell adhesion], in Fibroblasts, Cell Line (PMID 29109170)
- [L1CAM protein modified form binds to SPTAN1 protein] promotes the reaction [the compound results in increased negative regulation of cell-cell adhesion], in Fibroblasts, Cell Line (PMID 29109170)
- saracatinib inhibits the reaction [the compound results in increased negative regulation of cell-cell adhesion], in Fibroblasts, Cell Line (PMID 29109170)
- [SRC protein results in increased phosphorylation of L1CAM protein] promotes the reaction [the compound results in increased negative regulation of cell-cell adhesion], in Fibroblasts, Cell Line (PMID 29109170)
- 3-methyladenine inhibits the reaction [the compound results in increased negative regulation of cell population proliferation], in Hep G2 Cells (PMID 35595033)
- benzyloxycarbonyl-valyl-alanyl-aspartic acid inhibits the reaction [the compound results in increased negative regulation of cell population proliferation], in Hep G2 Cells (PMID 35595033)
- benzyloxycarbonyl-valyl-alanyl-aspartic acid inhibits the reaction [the compound results in increased negative regulation of cell population proliferation], in Hepatocytes, Cell Line (PMID 35595033)
- the compound inhibits the reaction [1-Methyl-4-phenylpyridinium results in increased negative regulation of cell population proliferation], in Neural Stem Cells, Cell Line, Tumor (PMID 30373287)
- the compound results in increased negative regulation of cell population proliferation, in Adrenal Cortex, Cell Line, Tumor (PMID 29524503)
- the compound results in increased negative regulation of cell population proliferation, in Placenta, Cell Line, Tumor (PMID 31226463)
- the compound results in increased negative regulation of cell population proliferation, in Liver, Cell Line (PMID 32151596)
- the compound results in increased negative regulation of cell population proliferation, in Hep G2 Cells (PMID 32151596, 35595033)
- the compound results in increased negative regulation of cell population proliferation, in Hepatocytes, Cell Line (PMID 34405320, 35595033)
- ferrostatin-1 inhibits the reaction [the compound results in increased negative regulation of cell population proliferation], in Hep G2 Cells (PMID 35595033)
- ferrostatin-1 inhibits the reaction [the compound results in increased negative regulation of cell population proliferation], in Hepatocytes, Cell Line (PMID 35595033)
- IGF1 protein inhibits the reaction [the compound results in increased negative regulation of cell population proliferation], in Placenta, Cell Line, Tumor (PMID 31226463)
- necrostatin-1 inhibits the reaction [the compound results in increased negative regulation of cell population proliferation], in Hep G2 Cells (PMID 35595033)
- necrostatin-1 inhibits the reaction [the compound results in increased negative regulation of cell population proliferation], in Hepatocytes, Cell Line (PMID 35595033)
- p-coumaric acid inhibits the reaction [the compound results in increased negative regulation of cell population proliferation], in Liver, Cell Line (PMID 32151596)
- p-coumaric acid inhibits the reaction [the compound results in increased negative regulation of cell population proliferation], in Hep G2 Cells (PMID 32151596)
- pterostilbene inhibits the reaction [the compound results in increased negative regulation of cell population proliferation], in Hepatocytes, Cell Line (PMID 34405320)
- the compound results in increased negative regulation of cortisol biosynthetic process, in Adrenal Cortex, Cell Line, Tumor (PMID 29524503)
- Sirolimus inhibits the reaction [the compound results in increased negative regulation of cortisol biosynthetic process], in Adrenal Cortex, Cell Line, Tumor (PMID 29524503)
- EGR1 protein promotes the reaction [the compound results in increased negative regulation of histone H3-K9 acetylation], in Trophoblasts, Cell Line, Transformed (PMID 29802914)
- the compound promotes the reaction [EGR1 protein results in increased negative regulation of histone H3-K9 acetylation], in Trophoblasts, Cell Line, Transformed (PMID 29802914)
- the compound results in increased negative regulation of histone H3-K9 acetylation, in Trophoblasts, Cell Line, Transformed (PMID 29802914)
- the compound results in increased negative regulation of insulin-like growth factor receptor signaling pathway, in Adrenal Cortex, Cell Line, Tumor (PMID 29524503)
- the compound results in increased negative regulation of mitophagy, in Hep G2 Cells (PMID 35595033)
- the compound results in increased negative regulation of mitophagy, in Hepatocytes, Cell Line (PMID 35595033)
- Silybin inhibits the reaction [the compound results in increased negative regulation of mitophagy], in Hep G2 Cells (PMID 35595033)
- Silybin inhibits the reaction [the compound results in increased negative regulation of mitophagy], in Hepatocytes, Cell Line (PMID 35595033)
- the compound results in increased negative regulation of mitotic cell cycle, in Embryo, Mammalian, Cell Line, Tumor (PMID 23378141)
- [Folic Acid co-treated with the compound] results in increased negative regulation of mitotic cell cycle, in Embryo, Mammalian, Cell Line, Tumor (PMID 23378141)
- the compound results in increased nitric oxide biosynthetic process, in Fallopian Tubes (PMID 27265477)
- the compound results in increased nuclear fragmentation involved in apoptotic nuclear change, in Liver, Cell Line (PMID 32151596)
- the compound results in increased nuclear fragmentation involved in apoptotic nuclear change, in Hep G2 Cells (PMID 32151596)
- p-coumaric acid inhibits the reaction [the compound results in increased nuclear fragmentation involved in apoptotic nuclear change], in Liver, Cell Line (PMID 32151596)
- p-coumaric acid inhibits the reaction [the compound results in increased nuclear fragmentation involved in apoptotic nuclear change], in Hep G2 Cells (PMID 32151596)
- the compound results in decreased pH reduction, in Hepatocytes, Cell Line, Cytoplasmic Vesicles (PMID 34405320)
- pterostilbene inhibits the reaction [the compound results in decreased pH reduction], in Hepatocytes, Cell Line, Cytoplasmic Vesicles (PMID 34405320)
- SESN2 protein promotes the reaction [pterostilbene inhibits the reaction [the compound results in decreased pH reduction]], in Hepatocytes, Cell Line, Cytoplasmic Vesicles (PMID 34405320)
- the compound inhibits the reaction [[cupric chloride co-treated with di(2-picolyl)amine-3(bromoacetyl)coumarin] affects plasma membrane organization], in Lymphocytes (PMID 29803612)
- 2-phenylacetylenesulfonamide inhibits the reaction [solanesol inhibits the reaction [the compound results in increased positive regulation of apoptotic process]], in Hepatocytes, Cell Line (PMID 25645596)
- the compound affects positive regulation of apoptotic process, in Hepatocytes, Cell Line (PMID 24224909)
- the compound results in increased positive regulation of apoptotic process, in Hepatocytes, Cell Line (PMID 25645596)
- the compound results in increased positive regulation of apoptotic process, in Hepatocytes, Cells, Cultured (PMID 21525764)
- the compound results in increased positive regulation of apoptotic process, in Placenta, Cell Line, Tumor (PMID 31226463)
- IGF1 protein inhibits the reaction [the compound results in increased positive regulation of apoptotic process], in Placenta, Cell Line, Tumor (PMID 31226463)
- Resveratrol inhibits the reaction [the compound affects positive regulation of apoptotic process], in Hepatocytes, Cell Line (PMID 24224909)
- [Resveratrol results in increased activity of SIRT1 protein] inhibits the reaction [the compound affects positive regulation of apoptotic process], in Hepatocytes, Cell Line (PMID 24224909)
- solanesol inhibits the reaction [the compound results in increased positive regulation of apoptotic process], in Hepatocytes, Cell Line (PMID 25645596)
- solanesol promotes the reaction [2-tert-butylhydroquinone inhibits the reaction [the compound results in increased positive regulation of apoptotic process]], in Hepatocytes, Cell Line (PMID 25645596)
- tin protoporphyrin IX inhibits the reaction [solanesol inhibits the reaction [the compound results in increased positive regulation of apoptotic process]], in Hepatocytes, Cell Line (PMID 25645596)
- the compound results in increased positive regulation of autophagosome assembly, in Adrenal Cortex, Cell Line, Tumor (PMID 29524503)
- the compound results in increased positive regulation of autophagosome assembly, in Hep G2 Cells (PMID 35595033)
- the compound results in increased positive regulation of autophagosome assembly, in Hepatocytes, Cell Line (PMID 35595033)
- ferrostatin-1 inhibits the reaction [the compound results in increased positive regulation of autophagosome assembly], in Hep G2 Cells (PMID 35595033)
- the compound inhibits the reaction [Colforsin results in increased positive regulation of cAMP-dependent protein kinase activity], in Trophoblasts, Cell Line, Transformed (PMID 29802914)
- alpha-Tocopherol inhibits the reaction [the compound results in increased positive regulation of cell death], in Hep G2 Cells (PMID 28062356)
- the compound results in increased positive regulation of cell death, in Hep G2 Cells (PMID 28062356)
- the compound results in increased positive regulation of cell death, in Hepatocytes, Cell Line (PMID 28062356)
- the compound results in increased positive regulation of cell death, in Induced Pluripotent Stem Cells, Myocytes, Cardiac (PMID 31059573)
- [[Gasoline co-treated with the compound] results in increased abundance of [Particulate Matter co-treated with Polycyclic Aromatic Hydrocarbons]] which results in increased positive regulation of cell death, in Lung, Epithelial Cells, Cell Line (PMID 29432896)
- the compound affects positive regulation of cell differentiation, in HL-60 Cells (PMID 3180082)
- the compound results in increased positive regulation of cell migration, in Esophagus, Cell Line, Tumor (PMID 38880189)
- the compound results in increased positive regulation of cell population proliferation, in MCF-7 Cells (PMID 32198086)
- [[Gasoline co-treated with the compound] results in increased abundance of [Particulate Matter co-treated with Polycyclic Aromatic Hydrocarbons]] which affects positive regulation of cell population proliferation, in Lung, Epithelial Cells, Cell Line (PMID 29432896)
- RUNX2 promotes the reaction [the compound results in increased positive regulation of cell population proliferation], in MCF-7 Cells (PMID 32198086)
- CCN1 protein inhibits the reaction [pterostilbene inhibits the reaction [the compound results in increased positive regulation of cellular senescence]], in Hepatocytes, Cell Line (PMID 34405320)
- the compound results in increased positive regulation of cellular senescence, in Hepatocytes, Cell Line (PMID 34405320)
- pterostilbene inhibits the reaction [the compound results in increased positive regulation of cellular senescence], in Hepatocytes, Cell Line (PMID 34405320)

Compound: Ethanol (MeSH D000431)
